3-hydroxyanthranilate + O2 = quinolinate + H2O + H(+)
Rhea reaction RHEA:32283

Left side:
- 3-hydroxyanthranilate: CHEBI:36559; formula C7H6NO3, charge -1; SMILES Nc1c(O)cccc1C(=O)[O-]
- O2 [dioxygen]: CHEBI:15379; formula O2, charge 0; SMILES O=O
Right side:
- quinolinate [quinolinate(2−)]: CHEBI:29959; formula C7H3NO4, charge -2; SMILES O=C([O-])c1cccnc1C(=O)[O-]
- H2O [water]: CHEBI:15377; formula H2O, charge 0; SMILES O
- H(+) [hydron]: CHEBI:15378; formula H, charge 1; SMILES [H+]
Reaction SMILES (left to right): NC1=C(O)C=CC=C1C(=O)[O-].O=O>>O=C([O-])C1=CC=CN=C1C(=O)[O-].[H]O[H].[H+]
Status: approved, chemically balanced.

Literature: PMID:16522801, PMID:15909978
